Pathway figure: The c-Myc/miR-200b-3p/PRDX2 regulatory loop
Paper: Disruption of the c-Myc/miR-200b-3p/PRDX2 regulatory loop enhances tumor metastasis and chemotherapeutic resistance in colorectal cancer. Zhenbing Lv, et al. J Transl Med. 2017;15:257. PMC5735915, Fig. 8
Text mining of the figure suggests these Homo sapiens genes: GSK3B, CTNNB1, AKT2, PRDX2

Caption: Schematic representation of the c-Myc/miR-200b-3p/PRDX2 regulatory loop. c-Myc inhibits miR-200b-3p expression, and miR-200b-3p suppresses PRDX2 protein level. In turn, on the one hand, miR-200b-3p reduces c-Myc protein level by disrupting T58 phosphorylation and S62 phosphorylation status of c-Myc protein via suppressing AKT2/GSK3β pathway. On the other hand, miR-200b-3p inhibits c-Myc expression by repressing the activity of wnt/β-cateinin pathway though directly suppressing PRDX2
